B3GALT6 (Homo sapiens): relations recorded in Recon X
The pairs below are inferred automatically from reactions and complexes. Any citations are for those, not for the pair itself.

B3GALT6 catalyses a step that follows the step catalysed by B4GALT7 [PMID 1073568, 10438455, 11551958, 12512856]; SLC35A2 [PMID 8889805, 9010752, 9399569, 9562625, 11551958, 11784306 and 1 more].
B3GALT6 catalyses a step that precedes the step catalysed by B3GAT2 [PMID 9506957, 10783264, 11551958, 12512856, 12522689]; B3GAT3 [PMID 9506957, 10783264, 11551958, 12512856, 12522689]; ENTPD4 [PMID 9556635, 10393803, 10858452, 11551958, 12512856].
B3GALT6 controls consumption of UDP-D-galactose(2-) [PMID 11551958, 12512856].
B3GALT6 controls production of UDP(3-) [PMID 9892646, 11551958, 12512856].